Pathway figure: Leptin signalling
Paper: An Update on the Role of Leptin in the Immuno-Metabolism of Cartilage. Alfonso Cordero-Barreal, et al. Int J Mol Sci. 2021 Mar;22(5):2411. PMC7957536, F1
Automatic matches of the figure's words to Homo sapiens gene names (unchecked): JAK2, IRS1, GRB2, MTOR, STAT3
Automatic matches of the figure's words to Mus musculus gene names (unchecked): Jak2, Irs1, Grb2, Mtor, Stat3

Caption: Schematic representation of leptin signalling. There are different isoforms of the leptin receptor, but only the long receptor (LEPRb) has shown to transduce completely the leptin signalling. Leptin induces LEPRb dimerization and phosphorylation. This receptor activation produces the activation of the JAK2/STAT3 pathway but also the activation of MAPK and PI3K pathways.
